MNXR184292: reaction in the MetaNetX namespace

Reaction: S-ubiquitinyl-UCP-RBR-E3-L-cysteine (MNXM1091440) + Protein-L-lysine (MNXM680858) = 4 H(+) (MNXM1) + an [L-cysteine desulfurase] (MNXM6308) + N6-monoubiquitinyl-[protein]-L-lysine (MNXM6407)
Mass and charge balanced.

The same reaction in each source database:
- ModelSEED rxn41876: Protein-L-lysine + S-ubiquitinyl-UCP-RBR-E3-L-cysteine = L-Cysteine-Desulfurases + PROTEIN-N-UBIQUITYL-LYSINE
